Automatic matches of the figure's words to Homo sapiens gene names (unchecked): TRAF2, TNF, TRADD, FADD, CYLD, CTNNB1, BAD, TAB2, HTRA2, ENDOG, RAC1, NLK, XIAP, CASP9, CASP3, BCL9, ATR, ATM, JUN

Caption: Major apoptosis signaling pathways participate in RA (by Figdraw). Schematic illustration of three pivotal signaling pathways involved in apoptosis regulation. The graphical representation delineates molecular cascades mediated by NF-κB signaling pathway, Wnt/β-catenin signaling pathway, and PI3K/Akt signaling pathway, highlighting their respective roles in cellular survival/death regulatory networks. Key molecular components are annotated to demonstrate pathway activation mechanisms and their functional convergence in apoptosis modulation
Paper: Novel insights into the crosstalk between non-coding RNA and apoptosis in rheumatoid arthritis: diagnostic functions and therapeutic applications. Jianting Wen, et al. Front Immunol. 2025;16(NA). PMC12122316, F3
Pathway figure: Major apoptosis signaling pathways participate in RA (by Figdraw)
